Organism: Homo sapiens

Regulation collected from pathway and interaction resources:
Binding partners, no direction known: AKR7A2 [HINT, HPRD, HuRI, IntAct, SPIKE; PMID 33961781, 16189514, 31515488, 32296183]; [this gene product] [HPRD, HuRI, IntAct; PMID 16189514, 25416956, 31515488, 32296183]

Intercellular roles and location: intracellular

Target: AKR7A3
Identifier: O95154
Protein name: Aldo-keto reductase family 7 member A3